geranyl acetate biosynthesis (MetaCyc pathway)

2 reactions in ModelSEED biochemistry, ordered through shared intermediates.

1. Acetyl-CoA + Geraniol <=> CoA + Geranyl acetate
  RXN-9192.c, rxn25433; dG'0 0.1 +/- 0.6 kcal/mol (eQuilibrator)
2. H2O + Geranyl acetate => Acetate + H+ + Geraniol
  RXN-9194.c, rxn25434; dG'0 -7.3 +/- 0.6 kcal/mol (eQuilibrator)

Classes: Monoterpenoid Biosynthesis; Interconversions; Activation/Inactivation/Interconversion; Terpenoid Biosynthesis; Secondary Metabolite Biosynthesis